Caption: Cleavage of APP and Physiological roles of APP and APP Fragments. Amyloid precursor protein (APP) can be cleaved via two mutually exclusive pathways. Importantly, various studies have suggested that these various fragments of APP processing, including Aβ, can have a number of possible roles in normal brain physiology, shown in the boxes. In the so-called amyloidogenic pathway APP is cleaved by β-secretase (beta-site APP cleaving enzyme 1 (BACE1)) and γ-secretase enzymes (PSEN1 is the catalytic core of the multiprotein γ-secretase complex). The initial β-secretase cleavage produces a large soluble extracellular domain, secreted amyloid precursor protein-β (sAPPβ). The remaining membrane bound C99 stud is then cleaved by multiple sequential γ-secretase cleavages. These begin near the inner membrane at a γ-secretase cleavage site epsilion (the ε-site) to produce the APP intracellular domain (AICD), and then subsequent sequential γ-secretase cleavages trim the remaining membrane bound component to produce different length Aβ peptides including Aβ43, Aβ42, Aβ40 and Aβ38 []. In the so-called non-amyloidogenic pathway APP is processed consecutively by α- and γ-secretases to produce secreted amyloid precursor protein α (sAPPα), p3 (which is in effect Aβ17-40/42) and AICD. The major α-secretase enzyme is A Disintegrin and metalloproteinase domain-containing protein 10 (ADAM10). Cleavage via amyloidogenic and non-amyloidogenic pathways depends on the cellular localisation of cleavage enzymes, and of full-length APP, which are expressed and trafficked in specific sub-cellular locations.
Paper: Inconsistencies and Controversies Surrounding the Amyloid Hypothesis of Alzheimer's Disease. Gary P Morris, et al. Acta Neuropathol Commun. 2014;2:135. PMC4207354, F2
Pathway figure: Cleavage of APP and Physiological roles of APP and APP Fragments
